Subunit: TSEN34
Organism: Homo sapiens

Complexes listed under this subunit:
- TSEN15 x2, TSEN34 x2 [PDB; PDB:6z9u]